Legionaminic acid biosynthetic pathway in C
The Renaissance of Bacillosamine and Its Derivatives: Pathway Characterization and Implications in Pathogenicity. Michael J. Morrison, et al. Biochemistry. 2014 Feb 4;53(4):624-638. PMC3951908, Figure 6

Legionaminic acid biosynthetic pathway in C. jejuni. The initial steps in the pathway afford the GDP-GlcNAc intermediate utilized in the formation of GDP-diNAcBac. The bifunctional GlmU* was used as the acetyltransferase for the formation of GDP-GlcNAc in these studies; however, the enzyme responsible for this reaction in vivo has not been characterized. The final three steps in the conversion of GDP-diNAcBac into CMP-legionaminic acid are conducted by C. jejuni homologs of LegG, LegI, and LegF.

Possible Homo sapiens genes, matched automatically to the figure's text: PTMA, PLP1, OFCC1
